The Adaptor Protein 4 Chaparone (AAGAB) Family (TC 8.A.203)
===========================================================

Transporter Classification Database family. Class 8: Accessory Factors Involved in Transport; subclass 8.A: Auxiliary transport proteins.

The Adaptor Protein 4 Chaparone (AAGAB) Family The adaptor protein chaperone, AAGAB, stabilizes AP-4 complex subunits (Mattera et al. 2022). Adaptor protein 4 (AP-4) is a heterotetrameric complex composed of epsilon, beta4, mu4, and sigma4 subunits that mediates export of a subset of transmembrane cargos, including autophagy protein 9A (ATG9A), from the trans-Golgi network (TGN). AP-4 has received attention because mutations in any of its subunits cause a complicated form of hereditary spastic paraplegia referred to as "AP-4-deficiency syndrome." The identification of proteins that interact with AP-4 has revealed the mechanisms of AP-4-dependent cargo sorting and distribution within the cell. Mattera et al. 2022 reported that the alpha- and gamma-adaptin-binding protein (AAGAB, also known as p34) binds to and stabilizes the AP-4 epsilon and sigma4 subunits, thus promoting complex assembly. The physiological importance of these interactions is underscored by the observation that AAGAB-knockout cells exhibit reduced levels of AP-4 subunits and accumulation of ATG9A at the TGN like those in cells with mutations in AP-4-subunit genes. Thus, AP-4 assembly is not spontaneous but AAGAB-assisted, further contributing to the understanding of an adaptor protein complex that is critically involved in development of the central nervous system (Mattera et al. 2022).